MBD1: innate immunity interactions
Curated in InnateDB. Organism: Homo sapiens.

- Aire interacts with MBD1 (physical association). coimmunoprecipitation, epithelial cell, embryonic kidney cell line, PMID 24464130
- MBD1 interacts with ALOX12 (physical association; ALOX12 dna). chromatin immunoprecipitation assay, epithelial cell, embryonic kidney cell line, PMID 24464130
- MBD1 interacts with KRT14 (physical association; KRT14 dna). chromatin immunoprecipitation assay, epithelial cell, embryonic kidney cell line, PMID 24464130
- MBD1 interacts with PIAS1 (physical association). anti bait coimmunoprecipitation, PMID 17066076; two hybrid, PMID 17066076; anti bait coimmunoprecipitation, epithelial cell, colorectal cancer cell line, PMID 19074829; affinity chromatography technology, PMID 19074829; pull down, PMID 17066076
- MBD1 interacts with S100A8 (physical association; S100A8 dna). chromatin immunoprecipitation assay, epithelial cell, embryonic kidney cell line, PMID 24464130
- MBD1 interacts with STAT1 (physical association). anti bait coimmunoprecipitation, epithelial cell, colorectal adenocarcinoma cell line, PMID 19074829; affinity chromatography technology, PMID 19074829